Igkv6-14 (MGI:MGI:1330830)
GO-CAM causal activity model. Organism: Mus musculus.

Annotated activities:
- Igkv6-14 acts causally upstream of or within response to bacterium [expression pattern: PMID 23012479]